# LMO2 (LIM domain only 2)

Organism: Homo sapiens
Source: CollecTRI
Content: signed transcription factor to target gene interactions collected from curated and text-mined resources

Activated targets (7):
- ANGPT2 (angiopoietin 2): ExTRI, SIGNOR, TRRUST; PMID 22792348
- CD4 (CD4 molecule): ExTRI, NTNU curated; PMID 24792354
- ERG (ETS transcription factor ERG): NTNU curated, SIGNOR, TRRUST; PMID 20676125, 21536859
- FGF2 (fibroblast growth factor 2): TRRUST; PMID 20955387
- NFATC1 (nuclear factor of activated T cells 1): TRRUST; PMID 22517897
- NRP2 (neuropilin 2): ExTRI, NTNU curated; PMID 23892628
- TGFB1 (transforming growth factor beta 1): CytReg; PMID 27792641

Repressed targets (4):
- CDH1 (cadherin 1): TRRUST; PMID 17167821
- GYPA (glycophorin A (MNS blood group)): ExTRI, TRRUST; PMID 14749362, 18844071
- LEF1 (lymphoid enhancer binding factor 1): TRRUST; PMID 22517897
- ZEB1 (zinc finger E-box binding homeobox 1): ExTRI, NTNU curated, TRRUST; PMID 20731704

Targets with no sign in the literature, counted as activated by default (19):
- HHEX (hematopoietically expressed homeobox): ExTRI; PMID 24465765
- PRDM16 (PR/SET domain 16): ExTRI; PMID 19862821
- PLEK (pleckstrin): ExTRI; PMID 17628529
- CDH5 (cadherin 5): ExTRI; PMID 17242194
- JAK2 (Janus kinase 2): ExTRI; PMID 23929215
- NFE2 (nuclear factor, erythroid 2): ExTRI, NTNU curated; PMID 16763211
- ELK1 (ETS transcription factor ELK1): TRRUST; PMID 22517897
- LDB1 (LIM domain binding 1): ExTRI; PMID 17964543, 24874989
- CA1 (carbonic anhydrase 1): ExTRI; PMID 22609543
- MECOM (MDS1 and EVI1 complex locus): ExTRI; PMID 19862821
- LMO2 (LIM domain only 2): ExTRI; PMID 15893977, 19171877, 20519628, 20676125, 23285212
- FLI1 (Fli-1 proto-oncogene, ETS transcription factor): NTNU curated; PMID 20676125
- LMO1 (LIM domain only 1): ExTRI; PMID 9204936
- LCK (LCK proto-oncogene, Src family tyrosine kinase): ExTRI; PMID 22222369
- MT1A (metallothionein 1A): ExTRI; PMID 7544155
- BEX2 (brain expressed X-linked 2): ExTRI; PMID 16314316
- HBB (hemoglobin subunit beta): ExTRI; PMID 24874989
- HBG1 (hemoglobin subunit gamma 1): ExTRI; PMID 24470145
- LYL1 (LYL1 basic helix-loop-helix family member): TRRUST; PMID 19608273
